Dopamine catabolism and proposed glutathione-dependent detoxification of DOPAL
Are glutathionylated aldehyde reductases the missing piece of the “catecholaldehyde hypothesis” in Parkinson's disease? A medical hypothesis concerning the detoxification of 4-hydroxynonenal (HNE) and 3,4-dihydroxyphenylacetaldehyde (DOPAL). Rossella Rotondo, et al. Redox Biol. 2026 Mar;90(NA). PMC12891902, F1

Dopamine catabolism and proposed glutathione-dependent detoxification of DOPAL. The dopamine metabolic pathway was adapted from Zhou et al., 2023 [13]. In the present modification, the DOPAL-quinone (DOPAL-Q) intermediate has been additionally represented as capable of undergoing conjugation with glutathione (GSH), reflecting potential detoxification via glutathionylation. Furthermore, the resulting GS-DOPAL adduct can be reduced to the corresponding alcohol GS-DOPET by enzymes such as carbonyl reductase 1 (CBR1) and aldose reductase (AKR1B1/AR). All other features of the pathway remain as originally depicted
